Simplified model for how AhR mediates the RANK/c-Fos signaling axis of osteoclast differentiation and bone resorption
The Nuclear Receptor AhR Controls Bone Homeostasis by Regulating Osteoclast Differentiation via the RANK/c-Fos Signaling Axis. Takashi Izawa, et al. J Immunol. 2016 Dec 15;197(12):4639-4650. PMC5133671, FIGURE 8

A simplified model for how AhR mediates the RANK/c-Fos signaling axis of osteoclast differentiation and bone resorption. (A) The expression of AhR in bone marrow–derived osteoclasts was upregulated by RANKL at an earlier stage than the expression of signature osteoclast genes. (B) Osteoclast differentiation via the AhR signaling pathway was also regulated in a RANKL/c-Fos–dependent manner. Additionally, ligand activation of AhR by the smoke toxin BaP exacerbated osteoclast differentiation in a receptor-dependent manner. AhR-dependent regulation of mitochondrial biogenesis in osteoclasts was also observed. (C) AhR−/− mice exhibited impaired bone healing with delayed endochondral ossification. Taken together, the present results suggest that the RANKL/AhR/c-Fos signaling axis plays a critical role in osteoclastogenesis, thereby identifying the potential of targeting AhR to treat pathological, inflammatory, or metabolic disorders.

Text mining of the figure suggests these Homo sapiens genes: AHR, NFATC1, MT-CYB, MT-ND4, MT-CO3, MT-CO1
